Data on one enzyme class from the literature (BRENDA) (part 9 of 10)
Reaction: The enzyme cleaves the von Willebrand factor at bond Tyr842-/-Met843 within the A2 domain

Enzyme: EC 3.4.24.87: ADAMTS13 endopeptidase.
Names used in Homo sapiens: ADAMTS-13 [Chung 2002, Soejima 2003, Kokame 2003, Plaimauer 2004, Perutelli 2006, De Cristofaro 2006, Turner 2006, Tao 2006, Lam 2007, Wu 2006, Shenkman 2006, Turner 2009, Lancellotti 2010, Lenting 2010, Yeh 2010]; M12.241 (Merops-ID) [Chung 2002, Plaimauer 2002, Dong 2002, Soejima 2003, Kokame 2003, Bowen 2003, Furlan 1996, Fujikawa 2001, Arai 2001, Zheng 2001, Zheng 2003, Majerus 2003, Kokame 2002]; Upshaw factor [Chung 2002]; van Willebrand factor processing activity [Chung 2002]; von Willebrand factor cleaving protease [Chung 2002, McKinnon 2008, Gunther 2007, de Mast 2009, Manea 2010]; VWF cleaving protease [Chung 2002, McKinnon 2008, Soejima 2006, Gunther 2007, de Mast 2009]; ADAMTS13 [Plaimauer 2002, Dong 2002, Zheng 2001, Zheng 2003, Kokame 2002, Plaimauer 2006, Zanardelli 2006, Anderson 2006, Reiter 2005, Matsukawa 2007, Shida 2008, McKinnon 2008, Starke 2007, Jin 2008, Dong 2007, Keeney 2007, Soejima 2006, Chung 2008, Gao 2006, Fuchigami 2008, Gunther 2007, Gao 2008, Pruss 2008, Bongers 2009, Akiyama 2009a]; ADAMTS13 [Pereboom 2009, de Mast 2009, Moriki 2010, Gardner 2009, de Groot 2009, Raife 2009, Zanardelli 2009, Zheng 2010, Pos 2010, Jin 2010, McGrath 2010, Chen 2010, Trionfini 2009, Palla 2009, Lotta 2010, Kato 2009, Vomund 2009, Dwyre 2009, Park 2009a, Park 2009b, Varadi 2009, Meng 2009, Manea 2010, Sauna 2009, Larkin 2009]; ADAMTS13 [Bresin 2009, Kobayashi 2009, Taniguchi 2010, George 2009, Davis 2009, Rossi 2010, de Groot 2010, Zhou 2011, Crawley 2011, Hiura 2010, Skipwith 2010, Veyradier 2011, Zhang 2011, Ling 2018, Garland 2017, Graham 2019, South 2017, Rottensteiner 2019, Guo 2019, Clark 2018, Hassenpflug 2018, Connell 2016, Nixon 2019]; von Willebrand factor-cleaving protease [Plaimauer 2002, Soejima 2003, Kokame 2003, Arai 2001, Zheng 2001, Kokame 2002, Sugimoto 2005, Matsukawa 2007, Soejima 2006, Turner 2006, Tao 2006, Fuchigami 2008, Zhao 2009, Manea 2010, Taniguchi 2010]; ADAMTS VWF cleaving metalloprotease [Dong 2002]; VWF cleaving metalloprotease [Dong 2002]; VWF-CP [Soejima 2003, Kokame 2002, Soejima 2006]; ADAMTS13 (i.e. a disintegrin and metalloprotease with thrombospondin repeats) [Bowen 2003, Majerus 2003]; von-Willebrand factor degrading protease [Furlan 1996]; vWF-degrading protease [Furlan 1996]; vWF-cleaving protease [Fujikawa 2001, Kokame 2002, Turner 2006, Tao 2006, Pereboom 2009, Manea 2010, Uemura 2009, Taniguchi 2010]; vWF protease [Arai 2001]; VWFCP [Zheng 2001]; von-Willebrand factor cleaving protease [Zheng 2003, Majerus 2003]
Names used in Homo sapiens: xWF-CP [Sugimoto 2005]; von-Willebrand-factor-cleaving protease [Reiter 2005]; a disintegrin and metalloprotease with thrombospondin type 1 motif, member 13 [Starke 2007]; a disintegrin and metalloprotease with trombonspondin motif 13 [Dong 2007]; plasma von Willebrand factor cleaving activity [Dong 2007]; a disintegrin and metalloprotease with thrombospondin motifs 13 [Keeney 2007, Ling 2018, Graham 2019, South 2017]; a disintegrin and metalloproteinase with a thrombonspondin type 1 motif member 13 [Lam 2007]; a disintegrin-like domain and metalloprotease with thrombospondin type I motif [Fuchigami 2008]; ADAMTS13 is a reprolysin-type metalloproteinase belonging to the ADAMTS, i.e. a disintegrin and metalloproteinase with thrombospondin type 1 motif, family [Akiyama 2009a]; von Willebrand factor-cleaving proteinase [Akiyama 2009a]; ADAMTS 13 [Scully 2010, Hughes 2009]; metalloprotease ADAMTS-13 [Scully 2010]; ADAMTS13 metalloprotease [Gardner 2009, Zanardelli 2009]; ADAMTS13 (ADAMTS13 is a member of the a disintegrin and metalloprotease with thrombospondin type 1 repeats, i.e. ADAMTS, family) [Zheng 2009]; ADAMTS13 (i.e. a disintegrin-like and metalloprotease with trombospondin type-1 repeats 13) [Zhao 2009, Hyun 2009, Schettert 2010]; ADAMTS13 (i.e. a disintegrin and metalloprotease with thrombospondin motifs-13) [Feys 2009]; ADAMTS13 is a member of a disintegrin and metalloprotease with thrombospondin type 1 repeats, ADAMTS, family [Jin 2010]; ADAMTS-13 (i.e. a disintegrin and metalloprotease with a thrombospondin type 1 motifs 13) [Wu 2010]; ADAMTS13 (i.e. a disintegrin and metalloprotease with thrombospondin motif) [Claus 2010]; a disintegrin-like and metalloproteinase domain with thrombospondin type I motifs 13 [Kato 2009]; von Willebrand factor-cleaving metalloprotease [Kato 2009]; VWF-cleaving metalloprotease [Kato 2009]; plasma metalloprotease ADAMTS13 [Varadi 2009]; ADAMTS13 (i.e a disintegrin and metalloprotease with thrombospondin 13) [Niiya 2009]; a disintegrin-like and metalloprotease with thrombospondin type-1 motifs 13 [Manea 2010]; ADAMTS13 is a member of the ADAMTS, a disintegrin and metalloproteinase with thrombospondin motifs, family of proteins [Sauna 2009]; von Willebrand cleavage protease [Sauna 2009, Kumar 2017]; ADAMTS13 (ADAMTS13 belongs to the ADAMTS or a disintegrin-like and metalloproteinase with thrombospondin type-1 motif family) [Akiyama 2009b]; ADAMTS13 (i.e. disintegrin-like domain and Metalloprotease with ThromboSpondin type I motif 13) [Uemura 2009]
Names used in Homo sapiens: ADAMTS13 belongs to the family of a disintegrin-like and metalloprotease domains with repeated thrombospondin domains [George 2009]; a disintegrin-like and metalloproteinase with thrombospondin type-1 motifs 13 [Hiura 2010]; a disintegrin and metalloprotease with thrombospondin type 1 repeats 13 [Yeh 2010, Veyradier 2011]; von Willebrand factor specific cleaving protease [Veyradier 2011]; a thrombospondin type 1 motif, member 13 [Garland 2017]; a disintegrin and metalloproteinase with a thrombospondin motif repeats 13 [Guo 2019]; ADAMTS13 (a disintegrin and metalloprotease with thrombospondin motifs 13) [Kumar 2017]; a disintegrin and metalloproteinase with a thrombospondin type 1 motif, member 13 [Clark 2018, Hassenpflug 2018]; von Willebrand cleavaging protease [Connell 2016]

References:
[Chung 2002] Chung, D.W.; Fujikawa, K. Processing of von Willebrand Factor by ADAMTS-13 (2002), Biochemistry, 41, 11065-11070.
[Plaimauer 2002] Plaimauer, B.; Zimmermann, K.; Volkel, D.; Antoine, G.; Kerschbaumer, R.; Jenab, P.; Furlan, M.; Gerritsen, H.; Lammle, B.; Schwarz, H.P.; Scheiflinger, F. Cloning, expression, and functional characterization of the von Willebrand factor-cleaving protease (ADAMTS13) (2002), Blood, 100, 3626-3632.
[Dong 2002] Dong, J.F.; Moake, J.L.; Nolasco, L.; Bernardo, A.; Arceneaux, W.; Shrimpton, C.N.; Schade, A.J.; McIntire, L.V.; Fujikawa, K.; Lopez, J.A. ADAMTS-13 rapidly cleaves newly secreted ultralarge von Willebrand factor multimers on the endothelial surface under flowing conditions (2002), Blood, 100, 4033-4039.
[Soejima 2003] Soejima, K.; Matsumoto, M.; Kokame, K.; Yagi, H.; Ishizashi, H.; Maeda, H.; Nozaki, C.; Miyata, T.; Fujimura, Y.; Nakagaki, T. ADAMTS-13 cysteine-rich/spacer domains are functionally essential for von Willebrand factor cleavage (2003), Blood, 102, 3232-3237.
[Kokame 2003] Kokame, K.; Matsumoto, M.; Fujimura, Y.; Miyata, T. VWF73, a region from D1596 to R1668 of von Willebrand factor, provides a minimal substrate for ADAMTS-13 (2003), Blood, 103, 607-612.
[Bowen 2003] Bowen, D.J.; Collins, P.W. An amino acid polymorphism in von Willebrand factor correlates with increased susceptibility to proteolysis by ADAMTS13 (2003), Blood, 103, 941-947.
[Furlan 1996] Furlan, M.; Robles, R.; Lamie, B. Partial purification and characterization of a protease from human plasma cleaving von Willebrand factor to fragments produced by in vivo proteolysis (1996), Blood, 87, 4223-4234.
[Fujikawa 2001] Fujikawa, K.; Suzuki, H.; McMullen, B.; Chung, D. Purification of human von Willebrand factor-cleaving protease and its identification as a new member of the metalloproteinase family (2001), Blood, 98, 1662-1666.
[Arai 2001] Arai, S.; Allan, C.; Streiff, M.; Hutchins, G.M.; Vogelsang, G.B.; Tsai, H.M. Von Willebrand factor-cleaving protease activity and proteolysis of von Willebrand factor in bone marrow transplant-associated thrombotic microangiopathy (2001), Hematol. J., 2, 292-299.
[Zheng 2001] Zheng, X.; Chung, D.; Takayama, T.K.; Majerus, E.M.; Sadler, J.E.; Fujikawa, K. Structure of von Willebrand factor-cleaving protease (ADAMTS13), a metalloprotease involved in thrombotic thrombocytopenic purpura (2001), J. Biol. Chem., 276, 41059-41063.
[Zheng 2003] Zheng, X.; Nishio, K.; Majerus, E.M.; Sadler, J.E. Cleavage of von Willebrand factor requires the spacer domain of the metalloprotease ADAMTS13 (2003), J. Biol. Chem., 278, 30136-30141.
[Majerus 2003] Majerus, E.M.; Zheng, X.; Tuley, E.A.; Sadler, J.E. Cleavage of the ADAMTS13 propeptide is not required for protease activity (2003), J. Biol. Chem., 278, 46643-46648.
[Kokame 2002] Kokame, K.; Matsumoto, M.; Soejima, K.; Yagi, H.; Ishizashi, H.; Funato, M.; Tamai, H.; Konno, M.; Kamide, K.; Kawano, Y.; Miyata, T.; Fujimura, Y. Mutations and common polymorphisms in ADAMTS13 gene responsible for von Willebrand factor-cleaving protease activity (2002), Proc. Natl. Acad. Sci. USA, 99, 11902-11907.
[Sugimoto 2005] Sugimoto, T.; Saigo, K.; Shin, T.; Kaneda, Y.; Manabe, N.; Narita, H.; Wakuya, J.; Imoto, S.; Murayama, T.; Matsumoto, M.; Fujimura, Y.; Nishimura, R.; Koizumi, T.; Kumagai, S. von Willebrand factor-cleaving protease activity remains at the intermediate level in thrombotic thrombocytopenic purpura (2005), Acta Haematol., 113, 198-203.
[Plaimauer 2006] Plaimauer, B.; Fuhrmann, J.; Mohr, G.; Wernhart, W.; Bruno, K.; Ferrari, S.; Konetschny, C.; Antoine, G.; Rieger, M.; Scheiflinger, F. Modulation of ADAMTS13 secretion and specific activity by a combination of common amino acid polymorphisms and a missense mutation (2006), Blood, 107, 118-125.
[Zanardelli 2006] Zanardelli, S.; Crawley, J.T.; Chion, C.K.; Lam, J.K.; Preston, R.J.; Lane, D.A. ADAMTS13 substrate recognition of von Willebrand factor A2 domain (2006), J. Biol. Chem., 281, 1555-1563.
[Anderson 2006] Anderson, P.J.; Kokame, K.; Sadler, J.E. Zinc and calcium ions cooperatively modulate ADAMTS13 activity (2006), J. Biol. Chem., 281, 850-857.
[Plaimauer 2004] Plaimauer, B.; Scheiflinger, F. Expression and characterization of recombinant human ADAMTS-13 (2004), Semin. Hematol., 41, 24-33.
[Reiter 2005] Reiter, R.A.; Varadi, K.; Turecek, P.L.; Jilma, B.; Knoebl, P. Changes in ADAMTS13 (von-Willebrand-factor-cleaving protease) activity after induced release of von Willebrand factor during acute systemic inflammation (2005), Thromb. Haemost., 93, 554-558.
[Perutelli 2006] Perutelli, P.; Amato, S.; Molinari, A.C. ADAMTS-13 activity in von Willebrand disease (2006), Thromb. Res., 117, 685-688.
[Matsukawa 2007] Matsukawa, M.; Kaikita, K.; Soejima, K.; Fuchigami, S.; Nakamura, Y.; Honda, T.; Tsujita, K.; Nagayoshi, Y.; Kojima, S.; Shimomura, H.; Sugiyama, S.; Fujimoto, K.; Yoshimura, M.; Nakagaki, T.; Ogawa, H. Serial changes in von Willebrand factor-cleaving protease (ADAMTS13) and prognosis after acute myocardial infarction (2007), Am. J. Cardiol., 100, 758-763.
[Shida 2008] Shida, Y.; Nishio, K.; Sugimoto, M.; Mizuno, T.; Hamada, M.; Kato, S.; Matsumoto, M.; Okuchi, K.; Fujimura, Y.; Yoshioka, A. Functional imaging of shear-dependent activity of ADAMTS13 in regulating mural thrombus growth under whole blood flow conditions (2008), Blood, 111, 1295-1298.
[McKinnon 2008] McKinnon, T.A.; Chion, A.C.; Millington, A.J.; Lane, D.A.; Laffan, M.A. N-linked glycosylation of VWF modulates its interaction with ADAMTS13 (2008), Blood, 111, 3042-3049.
[Starke 2007] Starke, R.; Machin, S.; Scully, M.; Purdy, G.; Mackie, I. The clinical utility of ADAMTS13 activity, antigen and autoantibody assays in thrombotic thrombocytopenic purpura (2007), Br. J. Haematol., 136, 649-655.
[Jin 2008] Jin, M.; Casper, T.C.; Cataland, S.R.; Kennedy, M.S.; Lin, S.; Li, Y.J.; Wu, H.M. Relationship between ADAMTS13 activity in clinical remission and the risk of TTP relapse (2008), Br. J. Haematol., 141, 651-658.
[Dong 2007] Dong, J.F. Structural and functional correlation of ADAMTS13 (2007), Curr. Opin. Hematol., 14, 270-276.
[Keeney 2007] Keeney, S.; Grundy, P.; Collins, P.W.; Bowen, D.J. C1584 in von Willebrand factor is necessary for enhanced proteolysis by ADAMTS13 in vitro (2007), Haemophilia, 13, 405-408.
[Soejima 2006] Soejima, K.; Nakamura, H.; Hirashima, M.; Morikawa, W.; Nozaki, C.; Nakagaki, T. Analysis on the molecular species and concentration of circulating ADAMTS13 in blood (2006), J. Biochem., 139, 147-154.
[De Cristofaro 2006] De Cristofaro, R.; Peyvandi, F.; Baronciani, L.; Palla, R.; Lavoretano, S.; Lombardi, R.; Di Stasio, E.; Federici, A.B.; Mannucci, P.M. Molecular mapping of the chloride-binding site in von Willebrand factor (VWF): energetics and conformational effects on the VWF/ADAMTS-13 interaction (2006), J. Biol. Chem., 281, 30400-30411.
[Chung 2008] Chung, M.C.; Popova, T.G.; Jorgensen, S.C.; Dong, L.; Chandhoke, V.; Bailey, C.L.; Popov, S.G. Degradation of circulating von Willebrand factor and its regulator ADAMTS13 implicates secreted Bacillus anthracis metalloproteases in anthrax consumptive coagulopathy (2008), J. Biol. Chem., 283, 9531-9542.
[Turner 2006] Turner, N.; Nolasco, L.; Tao, Z.; Dong, J.F.; Moake, J. Human endothelial cells synthesize and release ADAMTS-13 (2006), J. Thromb. Haemost., 4, 1396-1404.
[Tao 2006] Tao, Z.; Anthony, K.; Peng, Y.; Choi, H.; Nolasco, L.; Rice, L.; Moake, J.L.; Dong, J.F. Novel ADAMTS-13 mutations in an adult with delayed onset thrombotic thrombocytopenic purpura (2006), J. Thromb. Haemost., 4, 1931-1935.
[Lam 2007] Lam, J.K.; Chion, C.K.; Zanardelli, S.; Lane, D.A.; Crawley, J.T. Further characterization of ADAMTS-13 inactivation by thrombin (2007), J. Thromb. Haemost., 5, 1010-1018.
[Wu 2006] Wu, J.J.; Fujikawa, K.; McMullen, B.A.; Chung, D.W. Characterization of a core binding site for ADAMTS-13 in the A2 domain of von Willebrand factor (2006), Proc. Natl. Acad. Sci. USA, 103, 18470-18474.
[Gao 2006] Gao, W.; Anderson, P.J.; Majerus, E.M.; Tuley, E.A.; Sadler, J.E. Exosite interactions contribute to tension-induced cleavage of von Willebrand factor by the antithrombotic ADAMTS13 metalloprotease (2006), Proc. Natl. Acad. Sci. USA, 103, 19099-19104.
[Shenkman 2006] Shenkman, B.; Budde, U.; Angerhaus, D.; Lubetsky, A.; Savion, N.; Seligsohn, U.; Varon, D. ADAMTS-13 regulates platelet adhesion under flow. A new method for differentiation between inherited and acquired thrombotic thrombocytopenic purpura (2006), Thromb. Haemost., 96, 160-166.
[Fuchigami 2008] Fuchigami, S.; Kaikita, K.; Soejima, K.; Matsukawa, M.; Honda, T.; Tsujita, K.; Nagayoshi, Y.; Kojima, S.; Nakagaki, T.; Sugiyama, S.; Ogawa, H. Changes in plasma von Willebrand factor-cleaving protease (ADAMTS13) levels in patients with unstable angina (2008), Thromb. Res., 122, 618-623.
[Gunther 2007] Gunther, K.; Garizio, D.; Nesara, P. ADAMTS13 activity and the presence of acquired inhibitors in human immunodeficiency virus-related thrombotic thrombocytopenic purpura (2007), Transfusion, 47, 1710-1716.
[Gao 2008] Gao, W.; Anderson, P.J.; Sadler, J.E. Extensive contacts between ADAMTS13 exosites and von Willebrand factor domain A2 contribute to substrate specificity (2008), Blood, 112, 1713-1719.
[Pruss 2008] Pruss, C.M.; Notley, C.R.; Hegadorn, C.A.; OBrien, L.A.; Lillicrap, D. ADAMTS13 cleavage efficiency is altered by mutagenic and, to a lesser extent, polymorphic sequence changes in the A1 and A2 domains of von Willebrand factor (2008), Br. J. Haematol., 143, 552-558.
[Bongers 2009] Bongers, T.N.; de Bruijne, E.L.; Dippel, D.W.; de Jong, A.J.; Deckers, J.W.; Poldermans, D.; de Maat, M.P.; Leebeek, F.W. Lower levels of ADAMTS13 are associated with cardiovascular disease in young patients (2009), Atherosclerosis, 207, 250-254.
[Akiyama 2009a] Akiyama, M.; Takeda, S.; Kokame, K.; Takagi, J.; Miyata, T. Production, crystallization and preliminary crystallographic analysis of an exosite-containing fragment of human von Willebrand factor-cleaving proteinase ADAMTS13 (2009), Acta Crystallogr. Sect. F, 65, 739-742.
[Pereboom 2009] Pereboom, I.T.; Adelmeijer, J.; van Leeuwen, Y.; Hendriks, H.G.; Porte, R.J.; Lisman, T. Development of a severe von Willebrand factor/ADAMTS13 dysbalance during orthotopic liver transplantation (2009), Am. J. Transplant., 9, 1189-1196.
[de Mast 2009] de Mast, Q.; Groot, E.; Asih, P.B.; Syafruddin, D.; Oosting, M.; Sebastian, S.; Ferwerda, B.; Netea, M.G.; de Groot, P.G.; van der Ven, A.J.; Fijnheer, R. ADAMTS13 deficiency with elevated levels of ultra-large and active von Willebrand factor in P. falciparum and P. vivax malaria (2009), Am. J. Trop. Med. Hyg., 80, 492-498.
[Moriki 2010] Moriki, T.; Maruyama, I.N.; Igari, A.; Ikeda, Y.; Murata, M. Identification of ADAMTS13 peptide sequences binding to von Willebrand factor (2010), Biochem. Biophys. Res. Commun., 391, 783-788.
[Scully 2010] Scully, M. Inhibitory anti-ADAMTS 13 antibodies: measurement and clinical application (2010), Blood Rev., 24, 11-16.
[Gardner 2009] Gardner, M.; Chion, C.; Groot, R.; Shah, A.; Crawley, J.; Lane, D. A functional calcium-binding site in the metalloprotease domain of ADAMTS13 (2009), Blood, 113, 1149-1157.
[Zheng 2009] Zheng, X. A team player: The disintegrin domain of ADAMTS13 (2009), Blood, 113, 5373-5374.
[de Groot 2009] de Groot, R.; Bardhan, A.; Ramroop, N.; Lane, D.A.; Crawley, J.T. Essential role of the disintegrin-like domain in ADAMTS13 function (2009), Blood, 113, 5609-5616.
[Raife 2009] Raife, T.J.; Cao, W.; Atkinson, B.S.; Bedell, B.; Montgomery, R.R.; Lentz, S.R.; Johnson, G.F.; Zheng, X.L. Leukocyte proteases cleave von Willebrand factor at or near the ADAMTS13 cleavage site (2009), Blood, 114, 1666-1674.
[Zanardelli 2009] Zanardelli, S.; Chion, A.C.; Groot, E.; Lenting, P.J.; McKinnon, T.A.; Laffan, M.A.; Tseng, M.; Lane, D.A. A novel binding site for ADAMTS13 constitutively exposed on the surface of globular VWF (2009), Blood, 114, 2819-2828.
[Zhao 2009] Zhao, B.Q.; Chauhan, A.K.; Canault, M.; Patten, I.S.; Yang, J.J.; Dockal, M.; Scheiflinger, F.; Wagner, D.D. von Willebrand factor-cleaving protease ADAMTS13 reduces ischemic brain injury in experimental stroke (2009), Blood, 114, 3329-3334.
[Feys 2009] Feys, H.B.; Pareyn, I.; Vancraenenbroeck, R.; De Maeyer, M.; Deckmyn, H.; Van Geet, C.; Vanhoorelbeke, K. Mutation of the H-bond acceptor S119 in the ADAMTS13 metalloprotease domain reduces secretion and substrate turnover in a patient with congenital thrombotic thrombocytopenic purpura (2009), Blood, 114, 4749-4752.
[Turner 2009] Turner, N.A.; Nolasco, L.; Ruggeri, Z.M.; Moake, J.L. Endothelial cell ADAMTS-13 and VWF: production, release, and VWF string cleavage (2009), Blood, 114, 5102-5111.
[Zheng 2010] Zheng, X. ADAMTS13 testing: Why bother? (2010), Blood, 115, 1475-1476.
[Pos 2010] Pos, W.; Crawley, J.T.; Fijnheer, R.; Voorberg, J.; Lane, D.A.; Luken, B.M. An autoantibody epitope comprising residues R660, Y661, and Y665 in the ADAMTS13 spacer domain identifies a binding site for the A2 domain of VWF (2010), Blood, 115, 1640-1649.
[Jin 2010] Jin, S.Y.; Skipwith, C.G.; Zheng, X.L. Amino acid residues Arg(659), Arg(660), and Tyr(661) in the spacer domain of ADAMTS13 are critical for cleavage of von Willebrand factor (2010), Blood, 115, 2300-2310.
[McGrath 2010] McGrath, R.T.; McKinnon, T.A.; Byrne, B.; OKennedy, R.; Terraube, V.; McRae, E.; Preston, R.J.; Laffan, M.A.; ODonnell, J.S. Expression of terminal alpha2-6-linked sialic acid on von Willebrand factor specifically enhances proteolysis by ADAMTS13 (2010), Blood, 115, 2666-2673.
[Wu 2010] Wu, T.; Lin, J.; Cruz, M.A.; Dong, J.F.; Zhu, C. Force-induced cleavage of single VWFA1A2A3 tridomains by ADAMTS-13 (2010), Blood, 115, 370-378.
[Chen 2010] Chen, J.; Fu, X.; Wang, Y.; Ling, M.; McMullen, B.; Kulman, J.; Chung, D.W.; Lopez, J.A. Oxidative modification of von Willebrand factor by neutrophil oxidants inhibits its cleavage by ADAMTS13 (2010), Blood, 115, 706-712.
[Claus 2010] Claus, R.A.; Bockmeyer, C.L.; Sossdorf, M.; Loesche, W. The balance between von-Willebrand factor and its cleaving protease ADAMTS13: biomarker in systemic inflammation and development of organ failure? (2010), Curr. Mol. Med., 10, 236-248.
[Lancellotti 2010] Lancellotti, S.; De Filippis, V.; Pozzi, N.; Peyvandi, F.; Palla, R.; Rocca, B.; Rutella, S.; Pitocco, D.; Mannucci, P.M.; De Cristofaro, R. Formation of methionine sulfoxide by peroxynitrite at position 1606 of von Willebrand factor inhibits its cleavage by ADAMTS-13: a new prothrombotic mechanism in diseases associated with oxidative stress (2010), Free Radic. Biol. Med., 48, 446-456.
[Trionfini 2009] Trionfini, P.; Tomasoni, S.; Galbusera, M.; Motto, D.; Longaretti, L.; Corna, D.; Remuzzi, G.; Benigni, A. Adenoviral-mediated gene transfer restores plasma ADAMTS13 antigen and activity in ADAMTS13 knockout mice (2009), Gene Ther., 16, 1373-1379.
[Palla 2009] Palla, R.; Lavoretano, S.; Lombardi, R.; Garagiola, I.; Karimi, M.; Afrasiabi, A.; Ramzi, M.; De Cristofaro, R.; Peyvandi, F. The first deletion mutation in the TSP1-6 repeat domain of ADAMTS13 in a family with inherited thrombotic thrombocytopenic purpura (2009), Haematologica, 94, 289-293.
[Lotta 2010] Lotta, L.A.; Garagiola, I.; Palla, R.; Cairo, A.; Peyvandi, F. ADAMTS13 mutations and polymorphisms in congenital thrombotic thrombocytopenic purpura (2010), Hum. Mutat., 31, 11-19.
[Kato 2009] Kato, R.; Shinohara, A.; Sato, J. ADAMTS13 deficiency, an important cause of thrombocytopenia during pregnancy (2009), Int. J. Obstet. Anesth., 18, 73-77.
[Vomund 2009] Vomund, A.N.; Majerus, E.M. ADAMTS13 bound to endothelial cells exhibits enhanced cleavage of von Willebrand factor (2009), J. Biol. Chem., 284, 30925-30932.
[Dwyre 2009] Dwyre, D.M.; Dursteler, B.; Nashelsky, M.; Friedman, K.D.; Raife, T.J. Value of ADAMTS13 activity and inhibitor in the postmortem diagnosis of thrombotic thrombocytopenic purpura (2009), J. Clin. Apher., 24, 106-110.
[Park 2009a] Park, Y.A.; Hay, S.N.; King, K.E.; Matevosyan, K.; Poisson, J.; Powers, A.; Sarode, R.; Shaz, B.; Brecher, M.E. Is it quinine TTP/HUS or quinine TMA? ADAMTS13 levels and implications for therapy (2009), J. Clin. Apher., 24, 115-119.
[Park 2009b] Park, Y.A.; Hay, S.N.; Brecher, M.E. ADAMTS13 activity levels in patients with human immunodeficiency virus-associated thrombotic microangiopathy and profound CD4 deficiency (2009), J. Clin. Apher., 24, 32-36.
[Varadi 2009] Varadi, K.; Rottensteiner, H.; Vejda, S.; Weber, A.; Muchitsch, E.M.; Turecek, P.L.; Ehrlich, H.J.; Scheiflinger, F.; Schwarz, H.P. Species-dependent variability of ADAMTS13-mediated proteolysis of human recombinant von Willebrand factor (2009), J. Thromb. Haemost., 7, 1134-1142.
[Hughes 2009] Hughes, C.; McEwan, J.R.; Longair, I.; Hughes, S.; Cohen, H.; Machin, S.; Scully, M. Cardiac involvement in acute thrombotic thrombocytopenic purpura: association with troponin T and IgG antibodies to ADAMTS 13 (2009), J. Thromb. Haemost., 7, 529-536.
[Niiya 2009] Niiya, M.; Endo, M.; Shang, D.; Zoltick, P.; Muvarak, N.; Cao, W.; Jin, S.; Skipwith, C.; Motto, D.; Flake, A.; Zheng, X. Correction of ADAMTS13 deficiency by in utero gene transfer of lentiviral vector encoding ADAMTS13 genes (2009), Mol. Ther., 17, 34-41.
[Meng 2009] Meng, H.; Zhang, X.; Blaivas, M.; Wang, M.M. Localization of blood proteins thrombospondin1 and ADAMTS13 to cerebral corpora amylacea (2009), Neuropathology, 29, 664-671.
[Manea 2010] Manea, M.; Tati, R.; Karlsson, J.; Békássy, Z.; Karpman, D. Biologically active ADAMTS13 is expressed in renal tubular epithelial cells (2010), Pediatr. Nephrol., 25, 87-96.
[Sauna 2009] Sauna, Z.E.; Okunji, C.; Hunt, R.C.; Gupta, T.; Allen, C.E.; Plum, E.; Blaisdell, A.; Grigoryan, V.; Geetha, S.; Fathke, R.; Soejima, K.; Kimchi-Sarfaty, C. Characterization of conformation-sensitive antibodies to ADAMTS13, the von Willebrand cleavage protease (2009), PLoS ONE, 4, e6506.
[Larkin 2009] Larkin, D.; de Laat, B.; Jenkins, P.V.; Bunn, J.; Craig, A.G.; Terraube, V.; Preston, R.J.; Donkor, C.; Grau, G.E.; van Mourik, J.A.; ODonnell, J.S. Severe Plasmodium falciparum malaria is associated with circulating ultra-large von Willebrand multimers and ADAMTS13 inhibition (2009), PLoS Pathog., 5, e1000349.
[Akiyama 2009b] Akiyama, M.; Takeda, S.; Kokame, K.; Takagi, J.; Miyata, T. Crystal structures of the noncatalytic domains of ADAMTS13 reveal multiple discontinuous exosites for von Willebrand factor (2009), Proc. Natl. Acad. Sci. USA, 106, 19274-19279.
[Bresin 2009] Bresin, E.; Gastoldi, S.; Daina, E.; Belotti, D.; Pogliani, E.; Perseghin, P.; Scalzulli, P.R.; Paolini, R.; Marceno, R.; Remuzzi, G.; Galbusera, M. Rituximab as pre-emptive treatment in patients with thrombotic thrombocytopenic purpura and evidence of anti-ADAMTS13 autoantibodies (2009), Thromb. Haemost., 101, 233-238.
[Uemura 2009] Uemura, T.; Kaikita, K.; Yamabe, H.; Soejima, K.; Matsukawa, M.; Fuchigami, S.; Tanaka, Y.; Morihisa, K.; Enomoto, K.; Sumida, H.; Sugiyama, S.; Ogawa, H. Changes in plasma von Willebrand factor and ADAMTS13 levels associated with left atrial remodeling in atrial fibrillation (2009), Thromb. Res., 124, 28-32.
[Kobayashi 2009] Kobayashi, T.; Wada, H.; Usui, M.; Sakurai, H.; Matsumoto, T.; Nobori, T.; Katayama, N.; Uemoto, S.; Ishizashi, H.; Matsumoto, M.; Fujimura, Y.; Isaji, S. Decreased ADAMTS13 levels in patients after living donor liver transplantation (2009), Thromb. Res., 124, 541-545.
[Hyun 2009] Hyun, J.; Kim, H.K.; Kim, J.E.; Lim, M.G.; Jung, J.S.; Park, S.; Cho, H.I. Correlation between plasma activity of ADAMTS-13 and coagulopathy, and prognosis in disseminated intravascular coagulation (2009), Thromb. Res., 124, 75-79.
[Schettert 2010] Schettert, I.T.; Pereira, A.C.; Lopes, N.H.; Hueb, W.A.; Krieger, J.E. Association between ADAMTS13 polymorphisms and risk of cardiovascular events in chronic coronary disease (2010), Thromb. Res., 125, 61-66.
[Taniguchi 2010] Taniguchi, S.; Hashiguchi, T.; Ono, T.; Takenouchi, K.; Nakayama, K.; Kawano, T.; Kato, K.; Matsushita, R.; Nagatomo, M.; Nakamura, S.; Nakashima, T.; Maruyama, I. Association between reduced ADAMTS13 and diabetic nephropathy (2010), Thromb. Res., 125, e310-e316.
[George 2009] George, J. ADAMTS13: What it does, how it works, and why its important (2009), Transfusion, 49, 196-198.
[Davis 2009] Davis, A.K.; Makar, R.S.; Stowell, C.P.; Kuter, D.J.; Dzik, W.H. ADAMTS13 binds to CD36: a potential mechanism for platelet and endothelial localization of ADAMTS13 (2009), Transfusion, 49, 206-213.
[Rossi 2010] Rossi, F.C.; Angerami, R.N.; de Paula, E.V.; Orsi, F.L.; Shang, D.; del Guercio, V.M.; Resende, M.R.; Annichino-Bizzacchi, J.M.; da Silva, L.J.; Zheng, X.L.; Castro, V. A novel association of acquired ADAMTS13 inhibitor and acute dengue virus infection (2010), Transfusion, 50, 208-212.
[de Groot 2010] de Groot, R.; Lane, D.A.; Crawley, J.T. The ADAMTS13 metalloprotease domain: roles of subsites in enzyme activity and specificity (2010), Blood, 116, 3064-3072.
[Zhou 2011] Zhou, M.; Dong, X.; Baldauf, C.; Chen, H.; Zhou, Y.; Springer, T.A.; Luo, X.; Zhong, C.; Graeter, F.; Ding, J. A novel calcium-binding site of von Willebrand factor A2 domain regulates its cleavage by ADAMTS13 (2011), Blood, 117, 4623-4631.
[Crawley 2011] Crawley, J.T.; de Groot, R.; Xiang, Y.; Luken, B.M.; Lane, D.A. Unraveling the scissile bond: how ADAMTS13 recognizes and cleaves von Willebrand factor (2011), Blood, 118, 3212-3221.
[Hiura 2010] Hiura, H.; Matsui, T.; Matsumoto, M.; Hori, Y.; Isonishi, A.; Kato, S.; Iwamoto, T.; Mori, T.; Fujimura, Y. Proteolytic fragmentation and sugar chains of plasma ADAMTS13 purified by a conformation-dependent monoclonal antibody (2010), J. Biochem., 148, 403-411.
[Skipwith 2010] Skipwith, C.G.; Cao, W.; Zheng, X.L. Factor VIII and platelets synergistically accelerate cleavage of von Willebrand factor by ADAMTS13 under fluid shear stress (2010), J. Biol. Chem., 285, 28596-28603.
[Lenting 2010] Lenting, P.; Rastegarlari, G. ADAMTS-13: Double trouble for von Willebrand factor (2010), J. Thromb. Haemost., 8, 2775-2777.
[Yeh 2010] Yeh, H.C.; Zhou, Z.; Choi, H.; Tekeoglu, S.; May, W.; Wang, C.; Turner, N.; Scheiflinger, F.; Moake, J.L.; Dong, J.F. Disulfide bond reduction of von Willebrand factor by ADAMTS-13 (2010), J. Thromb. Haemost., 8, 2778-2788.
[Veyradier 2011] Veyradier, A.; Coppo, P. ADAMTS13, von Willebrand factor specific cleaving protease (2011), Med. Sci. (Paris), 27, 1097-1105.
[Zhang 2011] Zhang, J.; Ma, Z.; Dong, N.; Liu, F.; Su, J.; Zhao, Y.; Shen, F.; Wang, A.; Ruan, C. A conformation-sensitive monoclonal antibody against the A2 domain of von Willebrand factor reduces its proteolysis by ADAMTS13 (2011), PLoS ONE, 6, e22157.
[Ling 2018] Ling, J.; Ma, Z.; Liu, L.; Yin, J.; Su, J.; Shen, F.; Xie, L.; Hu, S. Identification of a crucial tryptophan residue in ADAMTS13 required for its secretion and enzymatic activity (2018), Clin. Exp. Pharmacol. Physiol., 45, 1181-1186 .
[Garland 2017] Garland, K.S.; Reitsma, S.E.; Shirai, T.; Zilberman-Rudenko, J.; Tucker, E.I.; Gailani, D.; Gruber, A.; McCarty, O.J.T.; Puy, C. Removal of the C-terminal domains of ADAMTS13 by activated coagulation factor XI induces platelet adhesion on endothelial cells under flow conditions (2017), Front. Med., 4, 232 .
[Graham 2019] Graham, S.M.; Chen, J.; Le, J.; Ling, M.; Chung, D.W.; Liles, W.C.; Lopez, J.A. Von Willebrand factor adhesive activity and ADAMTS13 protease activity in HIV-1-infected men (2019), Int. J. Med. Sci., 16, 276-284 .
[South 2017] South, K.; Freitas, M.O.; Lane, D.A. A model for the conformational activation of the structurally quiescent metalloprotease ADAMTS13 by von Willebrand factor (2017), J. Biol. Chem., 292, 5760-5769 .
[Rottensteiner 2019] Rottensteiner, H.; Kaufmann, S.; Rathgeb, A.; Kink, B.; Plaimauer, B.; Matthiessen, P.; Hann, S.; Scheiflinger, F. Temperature-dependent irreversible conformational change of recombinant ADAMTS13 upon metal ion chelation (2019), J. Thromb. Haemost., 17, 995-1002 .
[Guo 2019] Guo, R.; Xie, Y.; Yang, J.; Lu, H.; Ye, P.; Jin, L.; Lin, W. Increasing plasma ADAMTS13 activity is associated with HBeAg seroconversion in chronic hepatitis B patients during 5 years of entecavir treatment (2019), Sci. Rep., 9, 5916 .
[Kumar 2017] Kumar, M.; Cao, W.; McDaniel, J.K.; Pham, H.P.; Raju, D.; Nawalinski, K.; Frangos, S.; Kung, D.; Zager, E.; Kasner, S.E.; Levine, J.M.; Zheng, X.L. Plasma ADAMTS13 activity and von Willebrand factor antigen and activity in patients with subarachnoid haemorrhage (2017), Thromb. Haemost., 117, 691-699 .
[Clark 2018] Clark, C.C.; Mebius, M.M.; de Maat, S.; Tielens, A.G.M.; de Groot, P.G.; Urbanus, R.T.; Fijnheer, R.; Hazenberg, B.P.C.; van Hellemond, J.J.; Maas, C. Truncation of ADAMTS13 by plasmin enhances its activity in plasma (2018), Thromb. Haemost., 118, 471-479 .
[Hassenpflug 2018] Hassenpflug, W.A.; Obser, T.; Bode, J.; Oyen, F.; Budde, U.; Schneppenheim, S.; Schneppenheim, R.; Brehm, M.A. Genetic and Functional Characterization of ADAMTS13 variants in a patient cohort with Upshaw-Schulman syndrome investigated in Germany (2018), Thromb. Haemost., 118, 709-722 .
[Connell 2016] Connell, N.T.; Cheves, T.; Sweeney, J.D. Effect of ADAMTS13 activity turnaround time on plasma utilization for suspected thrombotic thrombocytopenic purpura (2016), Transfusion, 56, 354-359 .
[Nixon 2019] Nixon, C.; Guertin, C.; Sweeney, J. Falsely low ADAMTS13 activity caused by levofloxacin (2019), Transfusion, 59, 2752-2753 .